APE3 (SGD:S000000490)
Organism: Saccharomyces cerevisiae S288C
Type: Gene Ontology causal activity model

Annotated activities:
- APE3 has aminopeptidase activity [PMID 8175800]
- APE3 acts in protein catabolic process in the vacuole [PMID 8175799]
- APE3 has zinc ion binding [PMID 30358795]
Other statements:
- APE3 (located in fungal-type vacuole) [PMID 26928762]